MNXR105120: UMP kinase (UTP)

Reaction: UTP + UMP = 2 UDP
Mass and charge balanced.

The same reaction in each source database:
- BiGG UMPK3 (UMP kinase (UTP)): 2 UDP C9H11N2O12P2 = UMP C9H11N2O9P + UTP C9H11N2O15P3
- BiGG UMPK3n (UMP kinase (UTP),nuclear): 2 UDP C9H11N2O12P2 = UMP C9H11N2O9P + UTP C9H11N2O15P3
- Rhea 78331: UTP + UMP = 2 UDP
- VMH UMPK3: UTP + UMP => 2 UDP
- VMH UMPK3n: UTP + UMP => 2 UDP
